EC 4.2.3.40: (Z)-gamma-bisabolene synthase (BRENDA)
Reaction: (2E,6E)-farnesyl diphosphate = (Z)-gamma-bisabolene + diphosphate
Class: Lyases > Carbon-oxygen lyases > Acting on phosphates
Synonyms: Os08g07100, TPS12, TPS13

Protein in Arabidopsis thaliana: ecotype Ler, root-specific genes At4g13280 and At4g13300 encoding isozymes TPS12 and TPS13 [Ro 2006]
Natural substrates and products in Arabidopsis thaliana: (2E,6E)-farnesyl diphosphate -> (Z)-gamma-bisabolene + diphosphate [Ro 2006]
Substrates and products in Arabidopsis thaliana: (2E,6E)-farnesyl diphosphate -> (Z)-gamma-bisabolene + diphosphate (product identification by GC-MS, additional minor products are E-nerolidol and alpha-bisabolol, overview) [Ro 2006]
Metals and ions in Arabidopsis thaliana: Mg2+ [Ro 2006]
Activators (+) in Arabidopsis thaliana: wound-inducible (Z)-gamma-bisabolene synthase, mechanical wounding of leaves induces local expression of At4g13280 and At4g13300 [Ro 2006]
Source tissue in Arabidopsis thaliana: leaf (young rosette leaves, enzyme induction by mechanical wounding) [Ro 2006]; enzyme tissue localization study [Ro 2006]; root (root-specific (Z)-gamma-bisabolene synthase, in cortex and sub-epidermal layers) [Ro 2006]
pH optimum in Arabidopsis thaliana: 7.3 (assay at) [Ro 2006]
Temperature optimum in Arabidopsis thaliana: 30 °C (assay at) [Ro 2006]
Cloning in Arabidopsis thaliana: root-specific genes At4g13280 and At4g13300 show constitutive promoter activities in the cortex and sub-epidermal layers of Arabidopsis thaliana roots, hierarchical cluster analysis of terpene synthases TPS gene expression, expression analysis, microarray profiling, overview. Expression in Escherichia coli strain BL21 [Ro 2006]
Names used in Arabidopsis thaliana: TPS12 [Ro 2006]; TPS13 [Ro 2006]

Protein in Helianthus annuus: A0A125S8N1, A0A125S8N2 [Aschenbrenner 2016]
Natural substrates and products in Helianthus annuus: (2E,6E)-farnesyl diphosphate -> (Z)-gamma-bisabolene + diphosphate [Aschenbrenner 2016]
Substrates and products in Helianthus annuus: NMR spectroscopy product analysis [Aschenbrenner 2016]
Function in Helianthus annuus: physiological function (the initial step in the biosynthesis of a variety of bisabolene-type sesquiterpenes, that accumulate in trichomes of leaves, stems and flowering parts, from its precursor farnesyl diphosphate is catalyzed by two bisabolene synthases identified in the RNA pool of linear glandular trichomes of sunflower) [Aschenbrenner 2016]
Source tissue in Helianthus annuus: trichome (identification of two bisabolene synthases from linear glandular trichomes of sunflower that produce (Z)gamma-bisabolene) [Aschenbrenner 2016]
Cloning in Helianthus annuus: gene TPS12_K7, cloning of two isozymes of bisabolene synthases from RNA, DNA and amino acid sequence determination and analysis, the sequences contain the typical motifs of sesquiterpene synthases, sequence comparisons, functional recombinant expression in yeast [Aschenbrenner 2016]
Names used in Helianthus annuus: (Z)-gamma-bisabolene synthase K11 [Aschenbrenner 2016]; (Z)-gamma-bisabolene synthase K7 [Aschenbrenner 2016]; TPS12_K7 [Aschenbrenner 2016]

Protein in Oryza sativa: Q0J7R9 [Zhuang 2012]
Substrates and products in Oryza sativa: (2E,6E)-farnesyl diphosphate -> (Z)-gamma-bisabolene + diphosphate (product: products of Oryza sativa Os08g07100 gene product are 2.5% 7-epi-sesquithujene, 5.7% (E)-alpha-bergamotene, 5.7% sesquiabinene A, 11.9% (E)-beta-farnesene, 1.5% gamma-curcumene, 30.1% zingiberene, 12.3% beta-bisabolene, 19.1% beta-sesquiphellandrene, 11.2% (E)-gamma-bisabolene) [Zhuang 2012]
Variants in Oryza sativa: L405V (products are 1.9% 7-epi-sesquithujene, 8.1% (E)-alpha-bergamotene, 8.9% sesquiabinene A, 23.9% (E)-beta-farnesene, 0% gamma-curcumene, 9.7% zingiberene, 12.0% beta-bisabolene, 26.6% beta-sesquiphellandrene, 8.9% (E)-gamma-bisabolene) [Zhuang 2012]; L405V/Y373S (products are 1.2% 7-epi-sesquithujene, 23.6% (E)-alpha-bergamotene, 17.7% sesquiabinene A, 53.0% (E)-beta-farnesene, 0% gamma-curcumene, 0.6% zingiberene, 1.3% beta-bisabolene, 2.6% beta-sesquiphellandrene, 0% (E)-gamma-bisabolene) [Zhuang 2012]; Y373S (products are 7.6% 7-epi-sesquithujene, 24.8% (E)-alpha-bergamotene, 18.2% sesquiabinene A, 38.5% (E)-beta-farnesene, 0% gamma-curcumene, 4.7% zingiberene, 2.5% beta-bisabolene, 3.7% beta-sesquiphellandrene, 0% (E)-gamma-bisabolene) [Zhuang 2012]
Names used in Oryza sativa: Os08g07100 [Zhuang 2012]

References:
[Ro 2006] Ro, D.K.; Ehlting, J.; Keeling, C.I.; Lin, R.; Mattheus, N.; Bohlmann, J. Microarray expression profiling and functional characterization of AtTPS genes: duplicated Arabidopsis thaliana sesquiterpene synthase genes At4g13280 and At4g13300 encode root-specific and wound-inducible (Z)-gamma-bisabolene synthases (2006), Arch. Biochem. Biophys., 448, 104-116.
[Zhuang 2012] Zhuang, X.; Koellner, T.G.; Zhao, N.; Li, G.; Jiang, Y.; Zhu, L.; Ma, J.; Degenhardt, J.; Chen, F. Dynamic evolution of herbivore-induced sesquiterpene biosynthesis in Sorghum and related grass crops (2012), Plant J., 69, 70-80.
[Aschenbrenner 2016] Aschenbrenner, A.K.; Kwon, M.; Conrad, J.; Ro, D.K.; Spring, O. Identification and characterization of two bisabolene synthases from linear glandular trichomes of sunflower (Helianthus annuus L., Asteraceae) (2016), Phytochemistry, 124, 29-37 .